RHEA:49976: butanoyl-CoA + H2O = S-butanoyl-4'-phosphopantetheine + adenosine 3',5'-bisphosphate + 2 H(+)

Left side:
- butanoyl-CoA [butyryl-CoA(4−)]: CHEBI:57371; formula C25H38N7O17P3S, charge -4; SMILES CCCC(=O)SCCNC(=O)CCNC(=O)[C@H](O)C(C)(C)COP(=O)([O-])OP(=O)([O-])OC[C@H]1O[C@@H](n2cnc3c(N)ncnc32)[C@H](O)[C@@H]1OP(=O)([O-])[O-]
- H2O [water]: CHEBI:15377; formula H2O, charge 0; SMILES O
Right side:
- S-butanoyl-4'-phosphopantetheine [S-butyryl-4'-phosphopantetheine(2−)]: CHEBI:132011; formula C15H27N2O8PS, charge -2; SMILES CCCC(=O)SCCNC(=O)CCNC(=O)[C@H](O)C(C)(C)COP(=O)([O-])[O-]
- adenosine 3',5'-bisphosphate [adenosine 3',5'-bismonophosphate(4−)]: CHEBI:58343; formula C10H11N5O10P2, charge -4; SMILES Nc1ncnc2c1ncn2[C@@H]1O[C@H](COP(=O)([O-])[O-])[C@@H](OP(=O)([O-])[O-])[C@H]1O
- 2 x H(+) [hydron]: CHEBI:15378; formula H, charge 1; SMILES [H+]
Reaction SMILES (left to right): CCCC(=O)SCCNC(=O)CCNC(=O)[C@H](O)C(C)(C)COP(=O)([O-])OP(=O)([O-])OC[C@H]1O[C@@H](N2C=NC3=C2N=CN=C3N)[C@H](O)[C@@H]1OP(=O)([O-])[O-].[H]O[H]>>CCCC(=O)SCCNC(=O)CCNC(=O)[C@H](O)C(C)(C)COP(=O)([O-])[O-].NC1=NC=NC2=C1N=CN2[C@@H]1O[C@H](COP(=O)([O-])[O-])[C@@H](OP(=O)([O-])[O-])[C@H]1O.[H+].[H+]
Status: approved, chemically balanced.
Gene Ontology function: GO:0010945 coenzyme A diphosphatase activity
Specific form of: an acyl-CoA + H2O = an acyl-4'-phosphopantetheine + adenosine 3',5'-bisphosphate + 2 H(+) (RHEA:50044)

Enzymes curated in Swiss-Prot (11 proteins, 7 organisms):
- Mus musculus (Mouse): Nudt19, Acyl-coenzyme A diphosphatase NUDT19 (P11930; physiological direction left-to-right; experimental; PMID:29378847); Nudt7, Peroxisomal coenzyme A diphosphatase NUDT7 (Q99P30; physiological direction left-to-right; experimental; PMID:18799520, PMID:29378847); Nudt8, Mitochondrial coenzyme A diphosphatase NUDT8 (Q9CR24; physiological direction left-to-right; experimental; PMID:31004344)
- Gallus gallus (Chicken): NUDT19, Acyl-coenzyme A diphosphatase NUDT19 (Q5ZL13; physiological direction left-to-right; by similarity)
- Homo sapiens (Human): NUDT19, Acyl-coenzyme A diphosphatase NUDT19 (A8MXV4; physiological direction left-to-right; by similarity); NUDT7, Peroxisomal coenzyme A diphosphatase NUDT7 (P0C024; physiological direction left-to-right; by similarity); NUDT8, Mitochondrial coenzyme A diphosphatase NUDT8 (Q8WV74; physiological direction left-to-right; by similarity)
- Mus caroli (Ryukyu mouse) (Ricefield mouse): Nudt19, Acyl-coenzyme A diphosphatase NUDT19 (Q7M0H3; physiological direction left-to-right; by similarity)
- Mus saxicola (Elliot's brown spiny mouse) (Rock-loving mouse): Nudt19, Acyl-coenzyme A diphosphatase NUDT19 (Q7M0H4; physiological direction left-to-right; by similarity)
- Rattus norvegicus (Rat): Nudt19, Acyl-coenzyme A diphosphatase NUDT19 (Q6AYD9; physiological direction left-to-right; by similarity)
- Xenopus laevis (African clawed frog): nudt19, Acyl-coenzyme A diphosphatase NUDT19 (Q5PQ50; physiological direction left-to-right; by similarity)

Literature: PMID:16185196, PMID:18799520, PMID:31004344
